SLC6A1 (Homo sapiens): relations recorded in HumanCyc
These relations were computed from reaction records, so a cited paper may support only one of the underlying steps.

SLC6A1 catalyses a step that follows the step catalysed by ATP1A1 [PMID 2387399, 2430951, 2477373, 2559024, 2838329, 7874447 and 15 more]; ATP1A2 [PMID 2387399, 2430951, 2477373, 2559024, 2838329, 7874447 and 15 more]; ATP1A3 [PMID 2387399, 2430951, 2477373, 2559024, 2838329, 7874447 and 15 more]; ATP1A4 [PMID 2387399, 2430951, 2477373, 2559024, 2838329, 7874447 and 15 more]; ATP1B1 [PMID 2387399, 2430951, 2477373, 2559024, 2838329, 7874447 and 15 more]; ATP1B2 [PMID 2387399, 2430951, 2477373, 2559024, 2838329, 7874447 and 15 more]; ATP1B3 [PMID 2387399, 2430951, 2477373, 2559024, 2838329, 7874447 and 15 more]; FXYD2 [PMID 2387399, 2430951, 2477373, 2559024, 2838329, 7874447 and 11 more]; NKAIN1; NKAIN2; NKAIN3; NKAIN4; SLC24A2 [PMID 9478004, 10484410, 10662833, 11294880, 12379639, 12719981 and 1 more]; SLC24A3 [PMID 9478004, 10484410, 10662833, 11294880, 12379639, 12719981 and 1 more]; SLC24A4; SLC24A5; SLC4A10 [PMID 2387399, 7874447, 10362779, 10973981, 12719981, 14722772 and 2 more]; SLC4A8 [PMID 2387399, 7874447, 10362779, 10973981, 11133997, 12719981 and 3 more]; SLC8A1; SLC8A2 [PMID 2484986, 12406570, 12719981].
SLC6A1 catalyses a step that precedes the step catalysed by ABAT [PMID 7851425]; ATP1A1 [PMID 2387399, 2430951, 2477373, 2559024, 2838329, 7874447 and 15 more]; ATP1A2 [PMID 2387399, 2430951, 2477373, 2559024, 2838329, 7874447 and 15 more]; ATP1A3 [PMID 2387399, 2430951, 2477373, 2559024, 2838329, 7874447 and 15 more]; ATP1A4 [PMID 2387399, 2430951, 2477373, 2559024, 2838329, 7874447 and 15 more]; ATP1B1 [PMID 2387399, 2430951, 2477373, 2559024, 2838329, 7874447 and 15 more]; ATP1B2 [PMID 2387399, 2430951, 2477373, 2559024, 2838329, 7874447 and 15 more]; ATP1B3 [PMID 2387399, 2430951, 2477373, 2559024, 2838329, 7874447 and 15 more]; CARNS1 [PMID 20097752]; CLCN6; FXYD2 [PMID 2387399, 2430951, 2477373, 2559024, 2838329, 7874447 and 11 more]; NKAIN1; NKAIN2; NKAIN3; NKAIN4; SLC24A2 [PMID 9478004, 10484410, 10662833, 11294880, 12379639, 12719981 and 1 more]; SLC24A3 [PMID 9478004, 10484410, 10662833, 11294880, 12379639, 12719981 and 1 more]; SLC24A4; SLC24A5 [PMID 2387399, 7874447, 10973981, 17502375, 18166528, 23010199 and 1 more]; SLC32A1 [PMID 2387399, 7874447, 10973981, 12719981, 12750892, 15383652 and 1 more]; SLC4A10 [PMID 2387399, 7874447, 10362779, 10973981, 12719981, 14722772 and 2 more]; SLC4A8 [PMID 2387399, 7874447, 10362779, 10973981, 11133997, 12719981 and 3 more]; SLC8A1; SLC8A2 [PMID 2484986, 12406570, 12719981].
SLC6A1 controls transport of the chemical chloride [PMID 2387399, 7874447, 10973981, 17502375]; gamma-aminobutyric acid zwitterion [PMID 2387399, 7874447, 10973981, 17502375]; sodium(1+) [PMID 2387399, 7874447, 10973981, 17502375].